putrescine degradation V (PWY-3)

Organism: Pseudomonas aeruginosa PAO1
Source: PAMDB

Proteins:
Polyamine:pyruvate transaminase spuC (spuC, PA0299); Gamma-glutamyl-gamma-aminobutyraldehyde dehydrogenase (puuC, PA5312)

Metabolites:
Water; NADH; NAD+; Hydrogen ion; 4-aminobutanal; pyruvate; putrescine; L-Alanine; gamma-Aminobutyric acid